Organism: Homo sapiens

Steps in order:

Reaction 1: Release of 40S and 60S subunits from the 80S ribosome
80S monosomes dissociate into 40S and 60S ribosomal subunits. eIF1A promotes this dissociation.
80S ribosome + EIF1AX → 60S ribosomal complex + 40S ribosomal complex + EIF1AX
Location: cytosol
Where:
  80S ribosome = complex of 60S ribosomal complex, 40S ribosomal complex
  60S ribosomal complex = complex of RPL29, RPL10A, RPL38, RPL27, RPL23, 5S rRNA (V00589), RPL37, RPL8, RPL34, RPL7, 28S rRNA (M11167), 5.8S rRNA (J01866), RPL3,RPL3L, RPL12, RPL18A, RPL17, RPL14, RPL19, RPL31, RPL24, RPL10,RPL10L, RPL35A, RPL11, RPL9, RPL21, RPL7A, RPL36, RPL6, RPL27A(2-148), RPL32, RPLP1, RPL26,RPL26L1, RPL13A, RPL36A,RPL36AL, RPL23A, RPL5, RPL28, RPL40 (UBA52), RPL18, RPL35, RPL15, RPL37A, RPL4, RPL22,RPL22L1, RPL13, RPL30, RPL41, RPLP0, RPLP2, RPL39,RPL39L
  RPL3,RPL3L = any of RPL3, RPL3L
  RPL10,RPL10L = any of RPL10, RPL10L
  RPL26,RPL26L1 = any of RPL26, RPL26L1
  RPL36A,RPL36AL = any of RPL36A, RPL36AL
  RPL22,RPL22L1 = any of RPL22, RPL22L1
  RPL39,RPL39L = any of RPL39, RPL39L
  40S ribosomal complex = complex of RPS13, RPS14, RPS7, RPS3, RPS20, RPS29, RPS18, RPS26, RPS19, RPS8, RPS12, RPS27A(77-156), RPS15A, RPS21, RPS28, FAU, RPS24, RPS6, RPS25, RPS4X,RPS4Y1,RPS4Y2, RPS9, RPS23, RPS5, RPS17, RPS16, RPS3A, RPS27,RPS27L, 18S rRNA (X03205), RPS15, RPSA, RPS11, RPS10, RPS2(1-293)
  RPS4X,RPS4Y1,RPS4Y2 = any of RPS4X, RPS4Y1, RPS4Y2
  RPS27,RPS27L = any of RPS27, RPS27L
Followed by: step 2
Leads on, in another pathway, to: The 60S subunit joins the translation initiation complex

Reaction 2: eIF3 and eIF1A bind to the 40S subunit
eIF3 and eIF1A bind to the 40S ribosomal subunit.
40S ribosomal complex + eIF3 subunits complex + EIF1AX → 40S:eIF3:eIF1A
Location: cytosol
Where:
  eIF3 subunits complex = complex of EIF3J, eIF3m, eIF3c, EIF3H, EIF3D, EIF3A, EIF3G, EIF3I, eIF3k, eIF3e, eIF3l, EIF3B, EIF3F
  40S:eIF3:eIF1A = complex of 40S ribosomal complex, eIF3 subunits complex, EIF1AX
PMID: 429297, 6901506, 592399, 12493757, 641056
Leads on, in another pathway, to: Formation of the ternary complex, and subsequently, the 43S complex

Participating genes (106): EIF1AX, EIF3A, EIF3B, EIF3C, EIF3D, EIF3E, EIF3F, EIF3G, EIF3H, EIF3I, EIF3J, EIF3K, EIF3L, EIF3M, FAU, J01866, M11167, RPL10, RPL10A, RPL10L, RPL11, RPL12, RPL13, RPL13A, RPL14, RPL15, RPL17, RPL18, RPL18A, RPL19, RPL21, RPL22, RPL22L1, RPL23, RPL23A, RPL24, RPL26, RPL26L1, RPL27, RPL27A, RPL28, RPL29, RPL3, RPL30, RPL31, RPL32, RPL34, RPL35, RPL35A, RPL36, RPL36A, RPL36AL, RPL37, RPL37A, RPL38, RPL39, RPL39L, RPL3L, RPL4, RPL41, RPL5, RPL6, RPL7, RPL7A, RPL8, RPL9, RPLP0, RPLP1, RPLP2, RPS10, RPS11, RPS12, RPS13, RPS14, RPS15, RPS15A, RPS16, RPS17, RPS18, RPS19, RPS2, RPS20, RPS21, RPS23, RPS24, RPS25, RPS26, RPS27, RPS27A, RPS27L, RPS28, RPS29, RPS3, RPS3A, RPS4X, RPS4Y1, RPS4Y2, RPS5, RPS6, RPS7, RPS8, RPS9, RPSA, UBA52, V00589, X03205

Pathway: Formation of a pool of free 40S subunits
Reactome R-HSA-72689

Part of: Cap-dependent Translation Initiation

The 80S ribosome dissociates into free 40S (small) and 60S (large) ribosomal subunits. Each ribosomal subunit is constituted by several individual ribosomal proteins and rRNA.